A KEGG ortholog group

Name of this ortholog: MntA family adenylyltransferase antitoxin
KEGG ortholog K28187
Symbol: mntA
